RHEA:72791: (4E,15E)-bilirubin IXalpha C8-beta-D-glucuronoside(out) = (4E,15E)-bilirubin IXalpha C8-beta-D-glucuronoside(in)

Participants:
- (4E,15E)-bilirubin IXalpha C8-beta-D-glucuronoside [mono(glucosyluronic acid)bilirubin(2−)] (outside): CHEBI:57767; formula C39H42N4O12, charge -2; SMILES C=CC1=C(C)/C(=C\c2[nH]c(Cc3[nH]c(/C=C4/NC(=O)C(C)=C4C=C)c(C)c3CCC(=O)O[C@@H]3O[C@H](C(=O)[O-])[C@@H](O)[C@H](O)[C@H]3O)c(CCC(=O)[O-])c2C)NC1=O
- (4E,15E)-bilirubin IXalpha C8-beta-D-glucuronoside [mono(glucosyluronic acid)bilirubin(2−)] (inside): CHEBI:57767; formula C39H42N4O12, charge -2; SMILES C=CC1=C(C)/C(=C\c2[nH]c(Cc3[nH]c(/C=C4/NC(=O)C(C)=C4C=C)c(C)c3CCC(=O)O[C@@H]3O[C@H](C(=O)[O-])[C@@H](O)[C@H](O)[C@H]3O)c(CCC(=O)[O-])c2C)NC1=O
Reaction SMILES (left to right): C=CC1=C(C)/C(=C\C2=C(C)C(CCC(=O)[O-])=C(CC3=C(CCC(=O)O[C@@H]4O[C@H](C(=O)[O-])[C@@H](O)[C@H](O)[C@H]4O)C(C)=C(/C=C4/NC(=O)C(C)=C4C=C)N3)N2)NC1=O>>C=CC1=C(C)/C(=C\C2=C(C)C(CCC(=O)[O-])=C(CC3=C(CCC(=O)O[C@@H]4O[C@H](C(=O)[O-])[C@@H](O)[C@H](O)[C@H]4O)C(C)=C(/C=C4/NC(=O)C(C)=C4C=C)N3)N2)NC1=O
Status: approved, transport across a membrane, chemically balanced.
Cross-references: Reactome R-HSA-9661446.3

Enzymes curated in Swiss-Prot (2 proteins, 1 organisms):
- Homo sapiens (Human): SLCO1B3, Solute carrier organic anion transporter family member 1B3 (Q9NPD5; experimental; PMID:22232210); SLCO1B1, Solute carrier organic anion transporter family member 1B1 (Q9Y6L6; experimental; PMID:22232210)

Literature: PMID:22232210
